Protein-Histidines (cpd27934) in ModelSEED biochemistry

formula C6H9N3OR2, charge 2; SMILES *[NH2+][C@@H](Cc1c[nH]c[nH+]1)C(*)=O

Synonyms: -His-; Apo-Base-off-His-on-Enzymes; Apo-Methionine-synthase; Apo-Methylmalonyl-CoA-Mutase; H; His; Hpr-Histidine; L-histidine base residue

MetaCyc Apo-Base-off-His-on-Enzymes, Apo-Methionine-synthase, Apo-Methylmalonyl-CoA-Mutase; ChEBI 29979

Formed in:
- Protein-3-phospho-L-histidines + Sugar <=> Protein-Histidines + Sugar-Phosphate (rxn17677, EC 2.7.1.69)
- H+ + D-Fructose + Protein-3-phospho-L-histidines <=> D-fructose-1-phosphate + Protein-Histidines (rxn19734, EC 2.7.1.69)
- H+ + LACT + Protein-3-phospho-L-histidines <=> Lactose-6-phosphate + Protein-Histidines (rxn20022, EC 2.7.1.69)
- H+ [inside] + Sucrose [inside] + Protein-3-phospho-L-histidines [outside] <=> 6-Phosphosucrose [outside] + Protein-Histidines [outside] (rxn27257, EC 2.7.1.69)
- H+ [inside] + beta-D-Mannose [outside] + PTSH-PHOSPHORYLATED [inside] <=> Protein-Histidines [inside] + beta-D-mannopyranose 6-phosphate [inside] (rxn40943, EC 2.7.1.191)
- H+ [inside] + TRHL [outside] + PTSH-PHOSPHORYLATED [inside] <=> Trehalose 6-phosphate [inside] + Protein-Histidines [inside] (rxn41008, EC 2.7.1.201)
- H+ [inside] + N-Acetylmuramate [outside] + PTSH-PHOSPHORYLATED [inside] <=> N-Acetyl-beta-muramate 6-phosphate [inside] + Protein-Histidines [inside] (rxn41138, EC 2.7.1.192)
- H+ [inside] + Maltose [outside] + PTSH-PHOSPHORYLATED [inside] <=> Protein-Histidines [inside] + CPD-15982 [inside] (rxn41216, EC 2.7.1.208)
- H+ [inside] + beta-Cellobiose [outside] + PTSH-PHOSPHORYLATED [inside] <=> cellobiose 6-phoshate [inside] + Protein-Histidines [inside] (rxn41253, EC 2.7.1.205)
- H+ [inside] + PTSH-PHOSPHORYLATED [inside] + alpha-chitobiose [outside] <=> Protein-Histidines [inside] + alpha-chitobiose 6'-phosphate [inside] (rxn41321, EC 2.7.1.196)
- H+ [inside] + 2-Deoxy-D-glucose [outside] + PTSH-PHOSPHORYLATED [inside] <=> 2-Deoxy-D-glucose 6-phosphate [inside] + Protein-Histidines [inside] (rxn41325, EC 2.7.1.199)
- H+ [inside] + D-Glucose [outside] + PTSH-PHOSPHORYLATED [inside] <=> Aldohexose 6-phosphate [inside] + Protein-Histidines [inside] (rxn41355)
- H+ [inside] + Galactose [outside] + PTSH-PHOSPHORYLATED [inside] <=> 6-Phospho-D-galactose [inside] + Protein-Histidines [inside] (rxn41428, EC 2.7.1.204)
- H+ [inside] + CELB [outside] + PTSH-PHOSPHORYLATED [inside] <=> Protein-Histidines [inside] + CPD-15978 [inside] (rxn41436)
- H+ [inside] + beta-D-fructopyranose [outside] + PTSH-PHOSPHORYLATED [inside] <=> Protein-Histidines [inside] + beta-D-fructopyranose 1-phosphate [inside] (rxn41573, EC 2.7.1.202)
- H+ [inside] + alpha,beta-trehalose [outside] + PTSH-PHOSPHORYLATED [inside] <=> Protein-Histidines [inside] + alpha,beta-D-trehalose 6-phosphate [inside] (rxn41623)
- H+ [inside] + N-acetyl-alpha-D-glucosamine [outside] + PTSH-PHOSPHORYLATED [inside] <=> Protein-Histidines [inside] + N-acetyl-alpha-D-glucosamine 6-phosphate [inside] (rxn41856, EC 2.7.1.193)
- H+ [inside] + Chitobiose [outside] + PTSH-PHOSPHORYLATED [inside] <=> chitobiose-6-phosphate [inside] + Protein-Histidines [inside] (rxn41867)
- 2 H+ + 3-Prime-Phosphate-Terminated-DNAs + RNA-Ligase-L-histidine-guanylate <=> Protein-Histidines + DNA-with-3-prime-pp-5-prime-G-cap (rxn41955)
- H+ [inside] + PTSH-PHOSPHORYLATED [inside] + L-sorbofuranose [outside] <=> Protein-Histidines [inside] + L-sorbofuranse-1-phosphate [inside] (rxn42000, EC 2.7.1.206)
- H+ [inside] + D-Fructose [outside] + PTSH-PHOSPHORYLATED [inside] <=> Protein-Histidines [inside] + keto-D-fructose 1-phosphate [inside] (rxn42069)
- H+ [inside] + LACT [outside] + PTSH-PHOSPHORYLATED [inside] <=> Lactose-6-phosphate [inside] + Protein-Histidines [inside] (rxn42399, EC 2.7.1.207)
- 3 H+ + 3-Prime-Phosphate-Terminated-RNAs + RNA-3-prime-P-cyclase-L-His-adenylate <=> Protein-Histidines + RNA-with-3-prime-pp-5-prime-A-cap (rxn42472)
- H+ [inside] + PTSH-PHOSPHORYLATED [inside] + beta-L-sorbopyranose [outside] <=> Protein-Histidines [inside] + beta-L-sorbopyranose 1-phosphate [inside] (rxn42551)
- D-Glucose [outside] + H+ [inside] + PTSH-PHOSPHORYLATED [inside] <=> D-glucose-6-phosphate [inside] + Protein-Histidines [inside] (rxn42648)
- H+ [inside] + PTSH-PHOSPHORYLATED [inside] + CPD-15990 [outside] <=> Protein-Histidines [inside] + CPD-15991 [inside] (rxn42962)
- H+ [inside] + Glucosaminate [outside] + PTSH-PHOSPHORYLATED [inside] <=> Protein-Histidines [inside] + 6-Phospho-D-glucosaminate [inside] (rxn43038, EC 2.7.1.203)
- H+ [inside] + alpha-D-fructofuranose [outside] + PTSH-PHOSPHORYLATED [inside] <=> Protein-Histidines [inside] + alpha-D-fructofuranose 1-phosphate [inside] (rxn43066)
- H+ [inside] + D-Mannose [outside] + PTSH-PHOSPHORYLATED [inside] <=> Protein-Histidines [inside] + aldehydo-D-mannose 6-phosphate [inside] (rxn43330)
- H+ [inside] + N-Acetyl-D-glucosamine [outside] + PTSH-PHOSPHORYLATED [inside] <=> N-Acetyl-D-glucosamine 6-phosphate [inside] + Protein-Histidines [inside] (rxn43331)
- H2O + H+ + Protein-phospho-L-histidines <=> Phosphate + Protein-Histidines (rxn43516, EC 3.9.1.3)
- H+ [inside] + D-Fructose [outside] + PTSH-PHOSPHORYLATED [inside] <=> D-fructose-1-phosphate [inside] + Protein-Histidines [inside] (rxn43567)
- H+ + 2-Phospho-D-glycerate + PTSH-PHOSPHORYLATED <=> DPG + Protein-Histidines (rxn43686)
- H+ [inside] + PTSH-PHOSPHORYLATED [inside] + beta-L-sorbofuranose [outside] <=> Protein-Histidines [inside] + beta-L-sorbofuranose 1-phosphate [inside] (rxn43691)
- H+ [inside] + beta-Lactose [outside] + PTSH-PHOSPHORYLATED [inside] <=> Protein-Histidines [inside] + beta-lactose 6'-phosphate [inside] (rxn43714)
- H+ [inside] + Sucrose [outside] + PTSH-PHOSPHORYLATED [inside] <=> Protein-Histidines [inside] + alpha-D-glucopyranosyl-(1&harr,2)-beta-D-fructofuranoside 6-phosphate [inside] (rxn43742, EC 2.7.1.211)
- H+ [inside] + GLUM [outside] + PTSH-PHOSPHORYLATED [inside] <=> D-Glucosamine phosphate [inside] + Protein-Histidines [inside] (rxn44080)
- H+ [inside] + Dulcose [outside] + PTSH-PHOSPHORYLATED [inside] <=> Galactitol 1-phosphate [inside] + Protein-Histidines [inside] (rxn44152, EC 2.7.1.200)
- H+ [inside] + alpha-Maltose [outside] + PTSH-PHOSPHORYLATED [inside] <=> maltose-6-phosphate [inside] + Protein-Histidines [inside] (rxn44248)
- H+ [inside] + PTSH-PHOSPHORYLATED [inside] + alpha-L-sorbofuranose [outside] <=> Protein-Histidines [inside] + alpha-L-sorbofuranose 1-phosphate [inside] (rxn44266)
- H+ [inside] + PTSH-PHOSPHORYLATED [inside] + L-sorbose [outside] <=> L-Sorbose 1P [inside] + Protein-Histidines [inside] (rxn44723)
- H+ [inside] + D-Mannitol [outside] + PTSH-PHOSPHORYLATED [inside] <=> D-mannitol, 1-(dihydrogenphosphate) [inside] + Protein-Histidines [inside] (rxn44889, EC 2.7.1.197)
- L-Ascorbate [outside] + H+ [inside] + PTSH-PHOSPHORYLATED [inside] <=> L-Ascorbate 6-phosphate [inside] + Protein-Histidines [inside] (rxn44919, EC 2.7.1.194)
- H+ [inside] + Maltose [outside] + PTSH-PHOSPHORYLATED [inside] <=> Protein-Histidines [inside] + beta-maltose 6'-phosphate [inside] (rxn44979)
- H+ [inside] + alpha-D-Galactose [outside] + PTSH-PHOSPHORYLATED [inside] <=> 6-Phospho-D-galactose [inside] + Protein-Histidines [inside] (rxn45446)
- H+ [inside] + beta D-Galactose [outside] + PTSH-PHOSPHORYLATED [inside] <=> Protein-Histidines [inside] + 6-phospho-beta-D-galactose [inside] (rxn45469)
- 2 H+ + Protein-L-Aspartates + Protein-phospho-L-histidines <=> Protein-Histidines + CPD-21398 (rxn45499, EC 2.7.2.-)
- H+ [inside] + N-Acetyl-beta-D-glucosamine [outside] + PTSH-PHOSPHORYLATED [inside] <=> Protein-Histidines [inside] + N-acetyl-beta-D-glucosamine 6-phosphate [inside] (rxn45606)
- 2 H+ + 3-Prime-Phosphate-Terminated-RNAs + RNA-3-prime-P-cyclase-L-lysine-guanylate <=> Protein-Histidines + RNA-with-3-prime-pp-5-prime-G-cap (rxn45717)
- H+ [inside] + MANNOSE [outside] + PTSH-PHOSPHORYLATED [inside] <=> Protein-Histidines [inside] + Mannose-6-phosphate [inside] (rxn45911)
- H+ [inside] + L-Sorbose [outside] + PTSH-PHOSPHORYLATED [inside] <=> Protein-Histidines [inside] + L-sorbopyranose-1-phosphate [inside] (rxn46089)
- H+ [inside] + D-Mannose [outside] + PTSH-PHOSPHORYLATED [inside] <=> D-mannose-6-phosphate [inside] + Protein-Histidines [inside] (rxn46234)
- H+ [inside] + PTSH-PHOSPHORYLATED [inside] + D-Fructopyranose [outside] <=> Fructose 1-phosphate(pyranose) [inside] + Protein-Histidines [inside] (rxn46547)
- H+ [inside] + PTSH-PHOSPHORYLATED [inside] + beta-D-Fructose [outside] <=> D-fructose-1-phosphate [inside] + Protein-Histidines [inside] (rxn46676)
- H+ [inside] + alpha-Cellobiose [outside] + PTSH-PHOSPHORYLATED [inside] <=> Protein-Histidines [inside] + 6-phospho-beta-D-glucosyl-(1,4)-alpha-D-glucose [inside] (rxn47010)
- H2O + H+ + PTSH-PHOSPHORYLATED <=> Phosphate + Protein-Histidines (rxn47157)
- H+ [inside] + Sorbitol [outside] + PTSH-PHOSPHORYLATED [inside] <=> D-glucitol 6-phosphate [inside] + Protein-Histidines [inside] (rxn47348, EC 2.7.1.198)
- 2 H+ + 3-Prime-Phosphate-Terminated-RNAs + RNA-Ligase-L-histidine-guanylate <=> Protein-Histidines + RNA-with-3-prime-pp-5-prime-G-cap (rxn47538)
- H+ [inside] + D-Galactose [outside] + PTSH-PHOSPHORYLATED [inside] <=> 6-Phospho-D-galactose [inside] + Protein-Histidines [inside] (rxn47590)
- H+ [inside] + PTSH-PHOSPHORYLATED [inside] + keto-L-sorbose [outside] <=> L-Sorbose 1P [inside] + Protein-Histidines [inside] (rxn47704)
- H+ [inside] + alpha-D-Mannose [outside] + PTSH-PHOSPHORYLATED [inside] <=> D-mannose-6-phosphate [inside] + Protein-Histidines [inside] (rxn47830)
- H+ [inside] + 2-amino-4-O-(2-amino-2-deoxy-beta-D-glucopyranosyl)-2-deoxy-beta-D-glucopyranose [outside] + PTSH-PHOSPHORYLATED [inside] <=> Protein-Histidines [inside] + CPD-15993 [inside] (rxn47960)
- H+ [inside] + alpha-Mannosylglycerate [outside] + PTSH-PHOSPHORYLATED [inside] <=> 2(alpha-D-Mannosyl-6-phosphate)-D-glycerate [inside] + Protein-Histidines [inside] (rxn48132, EC 2.7.1.195)
- H+ [inside] + Galactose [outside] + PTSH-PHOSPHORYLATED [inside] <=> Protein-Histidines [inside] + aldehydo-D-galactose 6-phosphate [inside] (rxn48145)
- H+ [inside] + D-Glucose [outside] + PTSH-PHOSPHORYLATED [inside] <=> D-glucose-6-phosphate [inside] + Protein-Histidines [inside] (rxn48190)
- H+ [inside] + Salicin [outside] + PTSH-PHOSPHORYLATED [inside] <=> Salicin-6P [inside] + Protein-Histidines [inside] (rxn48223)
- H+ [inside] + alpha-L-Sorbopyranose [outside] + PTSH-PHOSPHORYLATED [inside] <=> Protein-Histidines [inside] + alpha-L-sorbopyranose 1-phosphate [inside] (rxn48323)
- H+ [inside] + D-Tagatose [outside] + PTSH-PHOSPHORYLATED [inside] <=> Protein-Histidines [inside] + alpha-D-tagatopyranose 1-phosphate [inside] (rxn57449)
- H+ + Glycerone + PTSH-PHOSPHORYLATED <=> Glycerone-phosphate + Protein-Histidines (rxn57883)
- H+ [inside] + PTSH-PHOSPHORYLATED [inside] + N6-(D-glucosyl)-L-lysine [outside] <=> Protein-Histidines [inside] + N6-(6-phospho-D-glucosyl)-L-lysine [inside] (rxn58396)
- H+ [inside] + Xylitol [outside] + PTSH-PHOSPHORYLATED [inside] <=> Xylitol 5-phosphate [inside] + Protein-Histidines [inside] (rxn58400)
- H+ [inside] + Ursin [outside] + PTSH-PHOSPHORYLATED [inside] <=> Arbutin-6P [inside] + Protein-Histidines [inside] (rxn58406)
- H+ [inside] + Ribitol [outside] + PTSH-PHOSPHORYLATED [inside] <=> Ribitol 5-phosphate [inside] + Protein-Histidines [inside] (rxn58496)
- H+ [inside] + D-Fructose [outside] + PTSH-PHOSPHORYLATED [inside] <=> Protein-Histidines [inside] + CPD-15709 [inside] (rxn58533)
- H+ [inside] + D-Lyxitol [outside] + PTSH-PHOSPHORYLATED [inside] <=> D-Arabinitol 1-phosphate [inside] + Protein-Histidines [inside] (rxn58563)
- H+ [inside] + fructoselysine [outside] + PTSH-PHOSPHORYLATED [inside] <=> Fructoselysine 6-phosphate [inside] + Protein-Histidines [inside] (rxn58769)
- H2O + GDP + H+ + a [protein]-L-histidyl-(5')phosphonato-AACA-[mRNA] <=> PPi + Protein-Histidines + a 5'-(5'-triphosphoguanosine)-AACA-[mRNA] (rxn60434)
- Protein-Histidines + PTSH-PHOSPHORYLATED <=> Protein-Histidines + PTSH-PHOSPHORYLATED (rxn60738)
Consumed in:
- S-Adenosyl-L-methionine + Protein-Histidines <=> S-Adenosyl-homocysteine + H+ + Protein-N-methyl-histidines (rxn17439, EC 2.1.1.85)
- ATP + Protein-Histidines <=> ADP + 2 H+ + Protein-3-phospho-L-histidines (rxn17697, EC 2.7.13.1)
- ATP + Protein-Histidines <=> ADP + 2 H+ + Protein-N-phosphohistidine (rxn17698, EC 2.7.13.2)
- ATP + Protein-Histidines <=> ADP + 2 H+ + Protein-phospho-L-histidines (rxn17699, EC 2.7.13.2, 2.7.13.3)
- Phosphoenolpyruvate + Protein-Histidines <=> Pyruvate + H+ + Protein-3-phospho-L-histidines (rxn17700, EC 2.7.3.9)
- DPG + Protein-Histidines <=> H+ + 3-Phosphoglycerate + PTSH-PHOSPHORYLATED (rxn40975)
- GTP + Protein-Histidines <=> PPi + H+ + RNA-Ligase-L-histidine-guanylate (rxn41220)
- Protein-Histidines + CPD-20918 <=> H+ + 2 RH + Methionine-synthase-cob-II-alamins (rxn41469)
- 1,3-Bisphospho-D-glycerate + Protein-Histidines <=> 2 H+ + 3-Phosphoglycerate + PTSH-PHOSPHORYLATED (rxn41589)
- ATP + Protein-Histidines <=> PPi + H+ + RNA-3-prime-P-cyclase-L-His-adenylate (rxn41753)
- Phosphoenolpyruvate + Protein-Histidines <=> Pyruvate + H+ + PTSH-PHOSPHORYLATED (rxn41956, EC 2.7.3.9)
- 3 H+ + Protein-Histidines + B12-Corrinoid-Adenosyltranferase <=> RH + B12-Methylmalonyl-CoA-Mutase (rxn42654)
- 2 ATP + 5 H+ + 2 Protein-Histidines + Reduced-Flavoproteins + 2 CPD-20918 <=> 2 Triphosphate + 4 RH + Oxidized-Flavoproteins + 2 Holo-Base-off-His-on-Enzymes (rxn43665)
- Pyridoxal phosphate + Protein-Histidines <=> 4-Amino-5-phosphomethyl-2-methylpyrimidine + THI5 (rxn44064)
- DPG + Protein-Histidines <=> PTSH-PHOSPHORYLATED + CPD-16758 (rxn44408)
- 3 H+ + Protein-Histidines + B12-Corrinoid-Adenosyltranferase <=> RH + Holo-Base-off-His-on-Enzymes (rxn45042)
- 2 ATP + 5 H+ + 2 Protein-Histidines + Reduced-Flavoproteins + 2 CPD-20918 <=> 2 Triphosphate + 4 RH + Oxidized-Flavoproteins + 2 B12-Methylmalonyl-CoA-Mutase (rxn45878)
- ATP + Protein-Histidines <=> ADP + 2 H+ + PTSH-PHOSPHORYLATED (rxn47278, EC 2.7.13.1)
- GTP + Protein-Histidines <=> PPi + H+ + RNA-3-prime-P-cyclase-L-lysine-guanylate (rxn48406)
- FAD + Protein-Histidines <=> H+ + a [protein]-L-histidine-FADH2 (rxn59489)
- H+ + Protein-Histidines + a 5'-triphospho-AACA-[mRNA] <=> H2O (rxn59672)
- O2 + 2-Oxoglutarate + Protein-Histidines <=> CO2 + Succinate + H+ + (3S)-3-hydroxy-L-histidine residue (rxn60256)
- 4 H2O + 2 Fe+3 + Protein-Histidines + N(6)-(pyridoxal phosphate)-L-lysine residue <=> 3 H+ + 3-Oxopropanoate + 4-Amino-5-phosphomethyl-2-methylpyrimidine + 2 Fe+2 + BCCP-monomers + (2S)-2-amino-5-hydroxy-4-oxopentanoate residue (rxn60435)